UTP20: pathway-derived functional interactions
Reactome functional interaction network. Organism: Homo sapiens.

- UTP20 is acted on by [activation, catalysis] EXOSC10, EXOSC5, MTREX, XRN2.
- UTP20 is acted on by [activation, same complex, shared input] FCF1, HEATR1, NOL11, NOL6, RPS14, RPS2, RPS6, RPS7, RPS9, RRP36, RRP7A, UTP15, UTP18, UTP4, WDR43, WDR75.
- UTP20 is acted on by [activation] BOP1, FTSJ3, NCL, NIP7, NOL12, RBM28, RPS11, RPS13, RPS15A, RPS16, RPS23, RPS24, RPS27, RPS27L, RPS28, RPS3A, RPS5, RPS8, RRP1.
- UTP20 is acted on by [catalysis] C1D, EXOSC1, EXOSC2, EXOSC3, EXOSC4, EXOSC6, EXOSC7, EXOSC8, EXOSC9, MPHOSPH6.
- UTP20 is functionally linked, without direction, to [same complex] BMS1, DCAF13, DDX47, DDX49, DDX52, DHX37, EMG1, FBL, IMP3, IMP4, KRR1, MPHOSPH10, NOC4L, NOP14, NOP56, NOP58, PDCD11, PWP2, RCL1, RRP9, SNU13, TBL3, UTP11, UTP14A, UTP25, UTP3, UTP6, WDR3, WDR36, WDR46.